Ensa (MGI:MGI:1891189)
GO-CAM causal activity model. Organism: Mus musculus.

Annotated activities:
- Ensa acts causally upstream of or within regulation of insulin secretion [GO_REF:0000008]
- Ensa has potassium channel inhibitor activity [GO_REF:0000008]
- Ensa has signaling receptor binding [GO_REF:0000008]
Other statements:
- Ensa (located in cytoplasm) [GO_REF:0000008]